Kinase: Lyn (Lyn proto-oncogene, Src family tyrosine kinase)
Organism: Mus musculus
Source: PhosphoSitePlus kinase-substrate dataset
Notation: residue and position, then seven residues on each side, with modifiable residues in lower case

Substrates (23):
- Afap1l1 (actin filament associated protein 1-like 1): Y127 KPPPEDYyEEALPLG (in vivo, human kinase); Y557 QWPEPRIyDEVPYEK (in vivo, human kinase)
- Bcl2l11 (BCL2 like 11): Y161 GDEFNETyTRRVFAN in Bclx_interact (in vitro, human kinase); Y92 LsRSSsGyFSFDTDR (in vivo and in vitro, human kinase)
- Btk (Bruton agammaglobulinemia tyrosine kinase): Y551 RYVLDDEyTsSVGSK in PK_Tyr_Ser-Thr (in vivo, human kinase)
- Cd79a (CD79A antigen (immunoglobulin-associated alpha)): Y182 DyEDENLyEGLNLDD in ITAM (in vitro, human kinase)
- Cd79b (CD79B antigen): Y195 GMEEDHTyEGLNIDQ in ITAM (in vitro, human kinase)
- Cttn (cortactin): Y466 TyTSEPVyETTEAPG (in vivo)
- Dbnl (drebrin-like): Y340 QTEEEPTyEVPPEQD (in vitro, human kinase); Y350 PPEQDTLyEEPPLVQ (in vitro, human kinase)
- Dok2 (docking protein 2): Y276 LPRPESPySRPHDSL (in vivo); Y304 PGAPEGEyAVPFDTV (in vivo); Y351 APLPDHIyDEPEGVA (in vivo)
- Epor (erythropoietin receptor): Y488 DGPySHPyENSLVPD (in vitro); Y503 SEPLHPGyVACS___ (in vitro)
- Fcer1g (Fc receptor, IgE, high affinity I, gamma polypeptide): Y65 REkADAVytGLNTRs in ITAM (in vitro); Y76 NTRsQETyEtLkHEk in ITAM (in vitro)
- Gria2 (glutamate receptor, ionotropic, AMPA2 (alpha 2)): Y876 ykEGyNVyGIEsVKI (in vivo, human kinase)
- Ifitm3 (interferon induced transmembrane protein 3): Y20 SGGQPPNyERIkEEy (in vivo, human kinase)
- Lpxn (leupaxin): Y72 NIQEPNVysEVQEPK (in vivo, human kinase)
- Lyn (Lyn proto-oncogene, Src family tyrosine kinase): Y397 RVIEDNEytAREGAK in PK_Tyr_Ser-Thr (in vitro, human kinase); Y397 RVIEDNEytAREGAK in PK_Tyr_Ser-Thr (in vivo and in vitro)
- Pag1 (phosphoprotein associated with glycosphingolipid microdomains 1): Y386 sEEPEPDyEAIQTLN in PAG (in vivo and in vitro); Y414 HVPKEsDyEsIGDLQ in PAG (in vivo and in vitro)
- Phb1 (prohibitin 1): Y259 SRSRNItyLPAGQsV (in vivo); Y114 YTsIGEDyDERVLPS in Band_7 (in vivo)
- Ppp2ca (protein phosphatase 2 (formerly 2A), catalytic subunit, alpha isoform): Y307 VTRRtPDyFl_____ (in vivo)
- Prkcd (protein kinase C, delta): Y565 IRVDTPHyPRWITKE in Pkinase (in vitro, human kinase); Y311 TTEsVGIyQGFEKKP (in vitro, human kinase); Y155 IKQAKIHyIKNHEFI (in vitro, human kinase); Y52 VQkKPTMyPEWKTTF (in vitro, human kinase); Y332 ILDNNGTyGKIWEGS (in vitro); Y311 TTEsVGIyQGFEKKP (in vivo and in vitro)
- Ptpn6 (protein tyrosine phosphatase, non-receptor type 6): Y536 QKGQEsEyGNItyPP (in vitro, human kinase); Y564 sKHKEEVyENVHsKS (in vivo); Y536 QKGQEsEyGNItyPP (in vivo)
- Raf1 (Raf1 proto-oncogene, serine/threonine kinase): Y341 GQRDssyyWEIEASE (in vivo)
- Syk (spleen tyrosine kinase): Y317 STVSFNPyEPtGGPW (in vivo and in vitro, human kinase); Y519 ALRADENyyKAQTHG in PK_Tyr_Ser-Thr (in vivo, human kinase); Y520 LRADENyyKAQTHGK in PK_Tyr_Ser-Thr (in vivo, human kinase); Y346 TEVyESPyADPEEIR (in vivo, human kinase); Y317 STVSFNPyEPtGGPW (in vitro); Y342 LPMDTEVyESPyADP (in vitro); Y346 TEVyESPyADPEEIR (in vitro)
- Trpv4 (transient receptor potential cation channel, subfamily V, member 4): Y253 IERRCKHyVELLVAQ in Ank (in vivo and in vitro)
- Zdhhc5 (zinc finger, DHHC domain containing 5): Y91 DDFRAPLyKTVEIKG (in vivo)
